Candidate Homo sapiens genes, from OCR of the figure and alias matching: LAT, CTLA4, CCL4, IL10, ARAP2

Caption: (A) The principal component analysis (PCA) in which each sphere represents the result from an individual sample (chip) with the plotted location based upon the grouping of each sample relative to the others is shown. The blue spheres represent Treg cells from Fil+ and those from Fil− are shown in red. (B-D) The list of the top 10% and two-fold differentially regulated genes of Treg cells from Fil+ compared with Treg cells from Fil− was then imported into IPA for pathway anlaysis. The pathways of (B) CTLA-4, (C) IL-10 and (D) TCR signaling with differentially upregulated (red) or downregulated (green) genes in Treg cells from Fil+ relative to Treg cells from Fil− are shown.
Paper: Highly heterogeneous, activated and short-lived regulatory T cells during chronic filarial infection. Simon Metenou, et al. Eur J Immunol. ;44(7):2036-2047. PMC4809647, Figure 3
Pathway figure: Highly heterogeneous, activated and short-lived regulatory T cells during chronic filarial infection.
